hypusine biosynthesis

Organisms with evidence: Arabidopsis thaliana, Nicotiana tabacum
Source: PlantCyc 17.0

Reactions in order:
1. spermidine + NAD+ => (E)-(4-aminobutylidene)(3-aminopropyl)amine + NADH + H+ (RXN-13414)
   no enzyme is linked to this step in the database
2. (E)-(4-aminobutylidene)(3-aminopropyl)amine + a [deoxyhypusine synthase]-L-lysine => a [deoxyhypusine synthase]-N-(4-aminobutylidene)-lysine + propane-1,3-diamine (RXN-13415)
   no enzyme is linked to this step in the database
3. a [deoxyhypusine synthase]-N-(4-aminobutylidene)-lysine + an [eIF5A-precursor]-lysine => an [eIF5A-precursor]-N-(4-aminobutylidene)-lysine + a [deoxyhypusine synthase]-L-lysine + H+ (RXN-13416)
   no enzyme is linked to this step in the database
4. an [eIF5A-precursor]-N-(4-aminobutylidene)-lysine + NADH + H+ => an [eIF5A-precursor]-deoxyhypusine + NAD+ (RXN-13417)
   no enzyme is linked to this step in the database
5. an [eIF5A-precursor]-deoxyhypusine + dioxygen + a reduced two electron carrier => an [eIF5A]-hypusine + H2O + an oxidized electron carrier (EC 1.14.99.29; DEOXYHYPUSINE-MONOOXYGENASE-RXN)
   no enzyme is linked to this step in the database

Identifier: PWY-5905
Pathway class: Modification of Amino Acid Within Proteins
Expected taxonomic range: Eukaryota
References: PMID 11278418, 10542236, 15951486, 17476569

Summary:
The eucaryotic translation initiation factor 5A (elF-5A) present in all eucaryotic cells undergo post translational modification to become activate, which then participates in the initiation of protein synthesis. The elF-5A modification involves the addition of a butylamine residue derived from spermidine to a highly conserved lysine in the elF-5A [PMID 11278418]. This results in the formation of an unusual amino acid called hypusine and yields the activated elF-5A. The biosynthesis of hypusine occurs exclusively in this protein by two enzymatic steps, the first being deoxyhypusine synthase and the second being deoxyhypusine hydroxylase [PMID 10542236]. The biosynthesis of hypusine involves two enzymatic steps, the first of these enzymes have been isolated and characterized from several plants and homologue's for the second have been identified in Arabidopsis and Oryza genome sequence, though their isolation has not been done yet. In tomato, the finding that there is an increase in the abundance of DHS mRNA as well as elf5A mRNA senescing flowers and fruits as well as environmentally stressed leaves indicates that this enzyme plays a role in programmed cell death [PMID 11278418]. The antisense suppression of deoxyhypusine synthase in tomato dealys fruit softening and alters growth and development [PMID 15951486]. The biosynthesis of hypusine is found in eukaryotes and the DHS and DOHH enzymes are highly conserved indicating that the fundamental cellular function of elF5A is maintained in mammalian cell proliferation. The strict substrate specificity for hypusine modification provides a window for drug targeting of the enzymes involved in biosynthesis particularly in aberrant cell proliferation [PMID 17476569].
